Pathway figure: Cell cycle progression and DNA repair via PVT1/ATM signaling pathway (abb
Paper: Exploring the oncogenic mechanism of plasmacytoma variant translocation 1 (PVT1) gene in solid cancers; emphasis on microRNA regulation pathways. Mojtaba Zehtabi, et al. Cancer Cell Int. 2026;26(NA). PMC12922264, F2
Text mining of the figure suggests these Homo sapiens genes: ATM, SMC1A, PVT1, E2F1, RAD50, H2AX, BRCA1, MRE11, CDC25C

Caption: Regulation of cell cycle progression and DNA repair via PVT1/ATM signaling pathway (abb. PVT1, Plasmacytoma Variant Translocation 1; ATM, Ataxia telangiectasia–mutated gene; SMC1A, structural maintenance of chromosomes 1 A; Chk2, Checkpoint kinase 2; H2AX, H2A histone family member X; Brca1, Breast Cancer gene 1)
